Dual processes of erosion and new bone formation in PsA
Beyond inflammation: the molecular basis of bone remodeling in axial spondyloarthritis and psoriatic arthritis. Giuseppe Lopalco, et al. Front Immunol. 2025;16(NA). PMC12350260, F7

Dual processes of erosion and new bone formation in PsA. Erosions and new bone formation are processes that occur simultaneously in Psoriatic Arthritis (PsA). Tumor necrosis factor-alpha (TNFα) enhances the differentiation of osteoprogenitors (OPc) into mature osteoclasts (OC) both directly and indirectly by increasing the production of receptor activator of nuclear factor kappa-B ligand (RANK-L) by osteoblasts (OB). Interleukin-17A (IL-17A) promotes osteoclastogenesis by inducing RANK-L expression on OB while exerting an inhibitory effect on the WNT signaling pathway. Resident innate lymphoid cells (ILC3s), gamma-delta T cells (γδ-Tc), and keratinocytes (Ktc) in psoriatic plaques have demonstrated the ability to create a pro-erosive environment in peripheral joints by increasing local production of RANK-L, IL-22, and by blocking the WNT signaling pathway. Simultaneously, entheseal resident T-cells (r-Tc), under the influence of interleukin- 23 (IL-23), drive the characteristic new bone formation observed in PsA. Elevated levels of TNFα, IL-17A, and IL-22 promote osteoblast activity by activating the nuclear factor-kappa B (NF-κB) pathway in mesenchymal stem cells (MSCs), inhibiting RANK-L production, and directly stimulating osteoblastogenesis, respectively

Automatic matches of the figure's words to Homo sapiens gene names (unchecked): WNT1, WNT2, WNT2B, WNT3, WNT3A, WNT4, WNT6, WNT7A, WNT7B, WNT8A, WNT8B, WNT9A, WNT9B, WNT10A, WNT10B, WNT11, WNT16, WNT5A, WNT5B, TNFSF11, CCL27, MSC, IL22, IL17A, TNF, NFKB1, IL37, IL23A
